A KEGG ortholog group

Reactions catalysed
- CTP + N,N'-Diacetyllegionaminate <=> CMP-N,N'-diacetyllegionaminate + Diphosphate (R10182)

Pathways
- O-Antigen nucleotide sugar biosynthesis (map00541)
- Metabolic pathways (map01100)
- Biosynthesis of nucleotide sugars (map01250)

Modules
- CMP-Leg5Ac7Ac biosynthesis, UDP-BacNAc4NAc => CMP-Leg5Ac7Ac (M01011)

Functional classification
- Enzymes > 2. Transferases > 2.7  Transferring phosphorus-containing groups > 2.7.7  Nucleotidyltransferases > 2.7.7.82  this ortholog

The ortholog described above: CMP-N,N'-diacetyllegionaminic acid synthase
KEGG ortholog K18431
Symbol: legF, ptmB
EC: 2.7.7.82

Cross-references
- COG: COG1083

References
- Schoenhofen IC et al. The CMP-legionaminic acid pathway in Campylobacter: biosynthesis involving novel GDP-linked precursors. Glycobiology 19:715-25 (2009) doi:10.1093/glycob/cwp039
- Glaze PA et al. Biosynthesis of CMP-N,N'-diacetyllegionaminic acid from UDP-N,N'-diacetylbacillosamine in Legionella pneumophila. Biochemistry 47:3272-82 (2008) doi:10.1021/bi702364s
